Pathway figure: Simplified representation of the extracellular signal-regulated kinases (ERK)1/2 branch of the mitogen-activated protein kinase (MAPK) signaling pathway and its interaction with xanthine oxidoreductase (XOR) and nitric oxide (NO)
Paper: Role of xanthine oxidoreductase in cardiac nitroso-redox imbalance. Konstantinos Tziomalos, et al. Front Biosci (Landmark Ed). ;14:237-262. PMC4745900, F6

Caption: Simplified representation of the extracellular signal-regulated kinases (ERK)1/2 branch of the mitogen-activated protein kinase (MAPK) signaling pathway and its interaction with xanthine oxidoreductase (XOR) and nitric oxide (NO). The activation of cell membrane receptors (including G-protein coupled receptors (GPCR), receptors tyrosine kinase (RTK) and fibroblast growth factor receptors (FGFR)) by receptor-specific external stimuli (e.g. endothelin-1 for GPCR, epidermal growth factor for RTK) leads to the sequential activation of a series of intracellular messengers. Stress acts either directly or through a putative receptor. The first intracellular messengers that become activated are the small GTPases (SMG), including members of the Ras (mainly) and Rho/Rac/cdc42 subfamilies, which then activate the RAF family (A-RAF, B-RAF and C-RAF), which in turn activate MEK1/2. The final effectors are ERK1/2, which in turn stimulate hypertrophy by either phosphorylating transcription factors (TF) or by regulating ribosomal RNA transcription and protein translation. ERK1/2 possibly translocates to the nucleus in order to activate TF. XOR activates ERK1/2 and this could partly mediate its hypertrophic actions in the myocardium. The actions of NO on ERK1/2 pathway are a matter of debate. NO appears to act on Ras and both inhibitory and stimulating effects have been reported. These actions are possibly mediated through S-nitrosylation. The relative contribution of nitric oxide synthase 1 (NOS1) and NOS3 on these NO-effects on ERK1/2 pathway is also uncertain.
